Angiotensin-Converting Enzyme Inhibitors
Rattus norvegicus, Comparative Toxicogenomics Database, MeSH D000806

Angiotensin-Converting Enzyme Inhibitors results in decreased expression of mRNA:
- Col1a1, Col3a1, Myh7, Nppb, Tgfb1 (PMID 15667801)
- Nr3c2 (PMID 16413583)

Angiotensin-Converting Enzyme Inhibitors results in decreased expression of protein:
- Agt (PMID 9533614)
- Avp (PMID 1773493)
- Nr3c2 (PMID 16413583)

Angiotensin-Converting Enzyme Inhibitors results in increased expression of mRNA:
- AGTR1 (PMID 9533614)
- Ren (PMID 1330361)

Angiotensin-Converting Enzyme Inhibitors results in decreased activity of protein:
- Ace (PMID 15667801)

Angiotensin-Converting Enzyme Inhibitors results in decreased expression of protein alternative form:
- Agt (PMID 16413583)

Angiotensin-Converting Enzyme Inhibitors results in increased metabolism of protein:
- Agt (PMID 17850902)

Angiotensin-Converting Enzyme Inhibitors results in increased activity of protein:
- Ren (PMID 231700)

Angiotensin-Converting Enzyme Inhibitors results in increased expression of protein:
- Ren (PMID 1330361)

Interactions in context:
- 7-Ala-angiotensin (1-7) inhibits the reaction [Angiotensin-Converting Enzyme Inhibitors inhibits the reaction [AGT protein results in increased expression of CCN2 protein]] (PMID 19793108)
- AGT protein alternative form inhibits the reaction [Angiotensin-Converting Enzyme Inhibitors results in increased secretion of REN protein] (PMID 3078272)
- Angiotensin-Converting Enzyme Inhibitors inhibits the reaction [AGT protein results in increased expression of CCN2 protein] (PMID 19793108)
- Indomethacin inhibits the reaction [Angiotensin-Converting Enzyme Inhibitors results in increased expression of AGT protein alternative form] (PMID 6753910)
- Angiotensin-Converting Enzyme Inhibitors inhibits the reaction [Streptozocin results in increased expression of BAX protein] (PMID 22429817)
- Angiotensin-Converting Enzyme Inhibitors inhibits the reaction [Streptozocin results in decreased expression of BCL2 protein] (PMID 22429817)
- Angiotensin-Converting Enzyme Inhibitors inhibits the reaction [Streptozocin results in increased expression of PPP1R12A protein modified form] (PMID 22429817)
- Indomethacin inhibits the reaction [Angiotensin-Converting Enzyme Inhibitors results in increased activity of REN protein] (PMID 6753910)

Effects on cell and tissue processes:
- Angiotensin-Converting Enzyme Inhibitors inhibits the reaction [Amiodarone results in increased apoptotic process], in Pulmonary Alveoli, Epithelial Cells (PMID 12747577)
- Angiotensin-Converting Enzyme Inhibitors inhibits the reaction [desethylamiodarone results in increased apoptotic process], in Pulmonary Alveoli, Epithelium, Cells, Cultured (PMID 10781436)
- Angiotensin-Converting Enzyme Inhibitors results in decreased apoptotic process, in Lung (PMID 17959639)
- 1-Sarcosine-8-Isoleucine Angiotensin II inhibits the reaction [Angiotensin-Converting Enzyme Inhibitors inhibits the reaction [Pentobarbital results in decreased glomerular filtration]], in Kidney Glomerulus (PMID 3512818)
- AGT protein inhibits the reaction [Angiotensin-Converting Enzyme Inhibitors affects glomerular filtration], in Kidney (PMID 3330936)
- Angiotensin-Converting Enzyme Inhibitors affects glomerular filtration, in Kidney (PMID 3066878, 3330936)
- Angiotensin-Converting Enzyme Inhibitors inhibits the reaction [Pentobarbital results in decreased glomerular filtration], in Kidney Glomerulus (PMID 3512818)
- Angiotensin-Converting Enzyme Inhibitors results in decreased glomerular filtration, in Cardiovascular System (PMID 2646643)
- Angiotensin-Converting Enzyme Inhibitors results in increased glomerular filtration, in Kidney (PMID 9201321)
- Angiotensin-Converting Enzyme Inhibitors results in increased positive regulation of urine volume, in Kidney (PMID 6354558)
- AGT protein inhibits the reaction [Angiotensin-Converting Enzyme Inhibitors results in decreased regulation of blood pressure], in Cardiovascular System (PMID 7843759)
- Angiotensin-Converting Enzyme Inhibitors affects regulation of blood pressure, in Cardiovascular System (PMID 2646643)
- Angiotensin-Converting Enzyme Inhibitors affects regulation of blood pressure, in Kidney (PMID 6354558)
- Angiotensin-Converting Enzyme Inhibitors inhibits the reaction [AGT results in increased regulation of blood pressure], in Cardiovascular System (PMID 1936912)
- Angiotensin-Converting Enzyme Inhibitors inhibits the reaction [Choline results in increased regulation of blood pressure], in Brain (PMID 11378673)
- Angiotensin-Converting Enzyme Inhibitors inhibits the reaction [[Sodium Chloride, Dietary co-treated with Desoxycorticosterone] results in increased regulation of blood pressure], in Cardiovascular System (PMID 3894513)
- [Angiotensin-Converting Enzyme Inhibitors inhibits the reaction [[Sodium Chloride, Dietary co-treated with Desoxycorticosterone] results in increased regulation of blood pressure]] which results in decreased abundance of Vasopressins, in Cardiovascular System (PMID 3894513)
- Angiotensin-Converting Enzyme Inhibitors promotes the reaction [Carvedilol results in decreased regulation of blood pressure], in Cardiovascular System (PMID 19013753)
- Angiotensin-Converting Enzyme Inhibitors promotes the reaction [KNG1 protein results in decreased regulation of blood pressure], in Cardiovascular System (PMID 1936912)
- Angiotensin-Converting Enzyme Inhibitors results in decreased regulation of blood pressure, in Cardiovascular System (PMID 17824808, 231700, 2941600)
- [Benzodiazepines co-treated with Angiotensin-Converting Enzyme Inhibitors] inhibits the reaction [Cocaine results in increased regulation of blood pressure], in Blood Vessels (PMID 1646895)
- Angiotensin-Converting Enzyme Inhibitors results in decreased regulation of heart rate, in Cardiovascular System (PMID 3301078, 7568335)
- Angiotensin-Converting Enzyme Inhibitors promotes the reaction [Carvedilol results in decreased regulation of organ growth], in Heart Ventricles (PMID 19013753)
- Angiotensin-Converting Enzyme Inhibitors results in decreased regulation of organ growth, in Heart (PMID 231700)
- Angiotensin-Converting Enzyme Inhibitors affects renal sodium excretion, in Kidney (PMID 6354558)
- Angiotensin-Converting Enzyme Inhibitors results in increased renal sodium excretion, in Kidney (PMID 6323782, 9201321)
- Angiotensin-Converting Enzyme Inhibitors inhibits the reaction [Paraquat results in increased response to oxidative stress], in Mitochondria, Liver (PMID 17107770)
- Angiotensin-Converting Enzyme Inhibitors results in decreased response to oxidative stress, in Cardiovascular System (PMID 17824808)
- Angiotensin-Converting Enzyme Inhibitors inhibits the reaction [AGT results in increased vasoconstriction], in Kidney (PMID 6175573, 6293842)
- Angiotensin-Converting Enzyme Inhibitors inhibits the reaction [indanidine results in increased vasoconstriction], in Cardiovascular System (PMID 6144555)
- Angiotensin-Converting Enzyme Inhibitors inhibits the reaction [Norepinephrine results in increased vasoconstriction], in Kidney (PMID 6175573, 6293842)
- Angiotensin-Converting Enzyme Inhibitors results in decreased vasoconstriction, in Kidney (PMID 3330936)
